Melatonin Is Involved in Citrus Response to the Pathogen Huanglongbing via Modulation of Phytohormonal Biosynthesis
Melatonin Is Involved in Citrus Response to the Pathogen Huanglongbing via Modulation of Phytohormonal Biosynthesis. Yasser Nehela, et al. Plant Physiol. 2020 Dec;184(4):2216-2239. PMC7723116, F13

Hypothetical model of the cross talk between melatonin and different phytohormones of Valencia sweet orange leaves. In this model, we propose that infection with Ca. L. asiaticus bacterium and infestation with D. citri vector, as well as exogenous melatonin supplementation, might induce the biosynthesis of phytomelatonin and several phytohormone groups, including SAs, tJA, ABA, and auxins. Briefly, exogenous melatonin plays a dual role in the activation of both the SA-mediated pathway against pathogen infection and the JA-mediated pathway against herbivory, which are the most common defensive pathways in vascular plants. Besides these well-known pathways, our findings show that melatonin is involved in the activation of both ABA and auxin pathways. ABA and auxins play a key role in citrus defense response against HLB. The activation of four phytohormone pathways leads to complex cross talk among them, which interact synergistically or antagonistically together, and link back to the SA-mediated pathway and the JA-mediated pathway. Solid lines with arrows indicate well-established/confirmed pathways, dashed lines with whiskers signify negative reactions, and dotted lines represent hypothetical mechanisms or uncharacterized elements. DAHP, 3-Deoxy-D-arabino-heptulosonic acid 7-phosphate; TCA, tricarboxylic acid.
